A compound

Properties
* Formula: C11H18N3O8PS(C5H8O6PR)n(C5H8O6PR)n

Reactions
* S-Adenosyl-L-methionine + tRNA containing 5-(aminomethyl)-2-thiouridine <=> S-Adenosyl-L-homocysteine + this compound (R00601, EC 2.1.1.61)
* Selenophosphoric acid + Geranyl diphosphate + this compound + H2O <=> 5-Methylaminomethyl-2-selenouridine in tRNA + (2E)-3,7-Dimethylocta-2,6-diene-1-thiol + Diphosphate + Orthophosphate (R12580, EC 2.9.1.3)
* Geranyl diphosphate + this compound <=> 5-Methylaminomethyl-2-(S-geranyl)thiouridine in tRNA + Diphosphate (R12581, EC 2.9.1.3)

This compound is tRNA containing 5-[(methylamino)methyl]-2-thiouridylate.
KEGG compound C04728
Also called: tRNA containing mnm5s2U

Comment
* Generic compound in reaction hierarchy
* wobble position in the anticodon (position 34) in tRNA

Cross-references
* PubChem: 7299
